L-arginine biosynthesis in Histophilus somni (strain 2336) (Haemophilus somnus)

Class: Amino-acid biosynthesis

Regulator: Arginine repressor, gene argR (HSM_1540), UniProt B0UUR7
  Location: Cytoplasm
  Function: Regulates arginine biosynthesis genes.

Sub-pathway: L-arginine from L-ornithine and carbamoyl phosphate
Step 2 of 3: Argininosuccinate synthase, gene argG (HSM_0253), UniProt B0UW58, EC 6.3.4.5
  L-citrulline + L-aspartate + ATP = 2-(N(omega)-L-arginino)succinate + AMP + diphosphate + H(+) [RHEA:10932]
  Location: Cytoplasm
  Evidence for the pathway: by sequence model
Step 3 of 3: Argininosuccinate lyase, gene argH (HSM_1103), UniProt B0UTI4, EC 4.3.2.1
  2-(N(omega)-L-arginino)succinate = fumarate + L-arginine [RHEA:24020]
  Location: Cytoplasm
  Evidence for the pathway: by sequence model
